transcriptional regulatory protein ASH1
KEGG ortholog K18658
Symbol: ASH1

## Functional classification
* KEGG Orthology (KO) > Brite Hierarchies > Protein families: genetic information processing > Transcription factors
* KEGG Orthology (KO) > Brite Hierarchies > Protein families: genetic information processing > Messenger RNA biogenesis
* Transcription factors > Eukaryotic type > Zinc finger > Cys4 GATA-factors
* Messenger RNA biogenesis > Eukaryotic type > mRNA surveillance and transport factors > Factors involved in mRNA localization > Cargo complex

## Genes in model organisms
* Saccharomyces cerevisiae (budding yeast): ASH1

## References
* Paquin N et al. Local activation of yeast ASH1 mRNA translation through phosphorylation of Khd1p by the casein kinase Yck1p. Mol Cell 26:795-809 (2007) doi:10.1016/j.molcel.2007.05.016
* Sil A and Herskowitz I. Identification of asymmetrically localized determinant, Ash1p, required for lineage-specific transcription of the yeast HO gene. Cell 84:711-22 (1996) PMID:8625409
